7,8-dihydroneopterin triphosphate biosynthesis in Pseudomonas entomophila (strain DSM 28517 / CCUG 61470 / CECT 7985 / L48)

Class: Cofactor biosynthesis

Sub-pathway: 7,8-dihydroneopterin triphosphate from GTP
Step 1 of 1: GTP cyclohydrolase FolE2, gene folE2 (PSEEN5515), UniProt Q1I2L2, EC 3.5.4.16
  GTP + H2O = 7,8-dihydroneopterin 3'-triphosphate + formate + H(+) [RHEA:17473]
  Function: Converts GTP to 7,8-dihydroneopterin triphosphate.
  Evidence for the pathway: by sequence model
